Published model T_Maritima: Lysine biosynthesis
Organism: Thermotoga maritima MSB8
4 reactions and 4 genes.
The model file names no subsystems; reactions are grouped by the subsystem or pathway that their identifiers have in BiGG, VMH, KEGG or MetaCyc, so a group may be only a fragment of its pathway.

- 2,3-Dihydrodipicolinate + H+ + NADH <=> NAD+ + 2,3,4,5-Tetrahydrodipicolinate in the cytoplasm. dihydrodipicolinate reductase (NADH) reversible (EC 1.3.1.26), encoded by TM_1520.
- Acetyl-CoA + H2O + 2,3,4,5-Tetrahydrodipicolinate => CoA + N-Acetyl-L-2-amino-6-oxopimelate in the cytoplasm. L-2,3,4,5-tetrahydrodipicolinate N2-acetyltransferase (EC 2.3.1.-, 2.3.1.89), encoded by TM_1519.
- L-Glutamate + N-Acetyl-L-2-amino-6-oxopimelate <=> 2-Oxoglutarate + N6-Acetyl-LL-2,6-diaminoheptanedioate in the cytoplasm. e N-acetyl-L,L-diaminopimelate aminotransferase (EC 2.6.1.-), encoded by TM_1785.
- H2O + N6-Acetyl-LL-2,6-diaminoheptanedioate <=> LL-2,6-Diaminoheptanedioate + Acetate in the cytoplasm. N-acetyl-L,L-diaminopimelate deacetylase (EC 3.5.1.47), encoded by TM_1516.